Norbixin (cpd05515) in ModelSEED biochemistry

formula C24H26O4, charge -2, mass 378.0; SMILES CC(/C=C/C=C(C)/C=C/C(=O)[O-])=C\C=C\C=C(C)\C=C\C=C(C)\C=C\C(=O)[O-]; InChIKey ZVKOASAVGLETCT-UOGKPENDSA-L

Synonyms: trans-norbixin

KEGG C08608; MetaCyc CPD-7971

Formed in:
- NAD + O2 + bixin aldehyde => NADH + H+ + Norbixin (rxn24715, EC 1.2.1.-)
- 2 H2O + 2 NAD + bixin aldehyde => 2 NADH + 4 H+ + Norbixin (rxn46244)
Consumed in:
- S-Adenosyl-L-methionine + Norbixin <=> S-Adenosyl-homocysteine + Bixin (rxn24716, EC 2.1.1.-)